ModelSEED biochemistry: EC 3.5.2

56 reactions.

H2O + XAN => H+ + 5-Ureido-4-imidazole carboxylate
  R02141, rxn01543; EC 3.5.2.-; KEGG R02141; MetaCyc R127-RXN
H2O + Imidazolone => Formiminoglycine
  R04026, rxn02827; EC 3.5.2.-; KEGG R04026; MetaCyc R63-RXN; Rhea 24935, 24936, 24937, 24938
H2O + Imidazolone acetate => N-Formimino-L-aspartate
  R04214, rxn02942; EC 3.5.2.-; KEGG R04214
H2O + epsilon-Caprolactam <=> Epsilcapramine
  2-Hydroxy-cyclohexan-1-one amidohydrolase, rxn03657; EC 3.5.2.-; KEGG R05356; MetaCyc R561-RXN
streptothricin D acid => H2O + streptothricin D
  RXN-11753.c, rxn22106; EC 3.5.2.-; MetaCyc RXN-11753
H2O + 5-phenylhydantoin <=> H+ + corresponding carbamoyl amino acid
  RXN0-275.c, rxn26028; EC 3.5.2.-; MetaCyc RXN0-275; Rhea 51664, 51665, 51666, 51667
5-Hydroxyisourate => 5-Hydroxy-2-oxo-4-ureido-2,5-dihydro-1H-imidazole-5-carboxylate
  3.5.2.17-RXN, rxn30586; EC 3.5.2.17-; not balanced as written (MI:H:1/O:1|CI:-1)
H2O + Imidazolone acetate => N-Formimino-L-aspartate
  -, rxn32258; EC 3.5.2.-; KEGG R04214; obsolete duplicate of rxn02942, rxn32262, rxn32291
H2O + Imidazolone acetate => N-Formimino-L-aspartate
  -, rxn32262; EC 3.5.2.-; KEGG R04214; obsolete duplicate of rxn02942, rxn32258, rxn32291
H2O + Imidazolone acetate => N-Formimino-L-aspartate
  -, rxn32291; EC 3.5.2.-; KEGG R04214; obsolete duplicate of rxn02942, rxn32258, rxn32262
H2O + Chlorzoxazone => H+ + 2-amino-5-chlorophenyl carbonate
  unnamed reaction, rxn46097; EC 3.5.2.M1; MetaCyc RXN-18090
2 H2O + Malonylurea => H+ + Urea + Malonate
  Barbiturate amidohydrolase, rxn01542; EC 3.5.2.1
H2O + Malonylurea => Malonuric acid
  Barbiturate amidohydrolase, rxn06105; EC 3.5.2.1; KEGG R02139; MetaCyc BARBITURASE-RXN; Rhea 18653, 18654, 18655, 18656; also called barbiturase; barbiturate amidohydrolase (3-oxo-3-ureidopropanoate-forming)
H2O + 5-Methylbarbiturate => Urea + Methylmalonate
  5-Methylbarbiturate amidohydrolase, rxn06512; EC 3.5.2.1; not balanced as written (MI:O:1|CI:-2)
2 H2O + 5-Methylbarbiturate => 2 H+ + Urea + Methylmalonate
  5-Methylbarbiturate amidohydrolase, rxn11578; EC 3.5.2.1; KEGG R03870
H2O + Hydrouracil <=> H+ + 3-Ureidopropanoate
  5,6-Dihydrouracil amidohydrolase, rxn01626; EC 3.5.2.2; dG'0 -2.5 +/- 0.5 kcal/mol (openTECR); KEGG R02269; MetaCyc DIHYDROPYRIMIDINASE-RXN; BiGG DHPM1, DIHYP; Rhea 16121, 16122, 16123, 16124; also called 5,6-dihydropyrimidine amidohydrolase; D-hydantoinase; Dihydropyrimidinase; dihydropyrimidinase (5,6-dihydrouracil)
H2O + Dihydrothymine <=> H+ + 3-Ureidoisobutyrate
  5,6-Dihydrothymine amidohydrolase, rxn02190; EC 3.5.2.2; dG'0 -3.9 +/- 0.7 kcal/mol (eQuilibrator); KEGG R03055; MetaCyc RXN-11211; BiGG DHPM2; Rhea 37335, 37336, 37337, 37338; also called dihydropyrimidinase (dihydrothymine)
H2O + 5-Fluorodihydrouracil <=> H+ + 2-Fluoro-3-ureidopropionic acid
  5,6-dihydro-5-fluorouracil amidohydrolase, rxn11755; EC 3.5.2.2; dG'0 -3.9 +/- 0.7 kcal/mol (eQuilibrator); KEGG R08227
H2O + Hydantoin <=> H+ + N-carbamoyl glycine
  RXN-11217.c, rxn21498; EC 3.5.2.2; MetaCyc RXN-11217
H2O + Hydrouracil <=> H+ + 3-Ureidopropanoate
  DIHYDROPYRIMIDINASE-RXN, rxn30656; EC 3.5.2.2; dG'0 -2.5 +/- 0.5 kcal/mol (openTECR); KEGG R02269; MetaCyc DIHYDROPYRIMIDINASE-RXN; BiGG DHPM1, DIHYP; Rhea 16121, 16122, 16123, 16124; also called 5,6-Dihydrouracil amidohydrolase; 5,6-dihydropyrimidine amidohydrolase; D-hydantoinase; Dihydropyrimidinase; obsolete duplicate of rxn01626, rxn31924
H2O + Hydrouracil <=> H+ + 3-Ureidopropanoate
  Dihydropyrimidinase, rxn31924; EC 3.5.2.2; dG'0 -2.5 +/- 0.5 kcal/mol (openTECR); KEGG R02269; MetaCyc DIHYDROPYRIMIDINASE-RXN; BiGG DHPM1, DIHYP; Rhea 16121, 16122, 16123, 16124; also called 5,6-Dihydrouracil amidohydrolase; 5,6-dihydropyrimidine amidohydrolase; D-hydantoinase; dihydropyrimidinase (5,6-dihydrouracil); obsolete duplicate of rxn01626, rxn30656
H2O + S-Dihydroorotate <=> H+ + N-Carbamoyl-L-aspartate
  (S)-dihydroorotate amidohydrolase, rxn01465; EC 3.5.2.3; dG'0 -1.1 +/- 0.5 kcal/mol (openTECR); KEGG R01993; MetaCyc DIHYDROOROT-RXN; BiGG DHORTS, DHORTSn, URA4; Rhea 24296, 24297, 24298, 24299; also called Carbamoylaspartic dehydrase; DHOase; Dihydroorotase; carbamoylaspartic dehydrase
H2O + S-Dihydroorotate <=> H+ + N-Carbamoyl-L-aspartate
  Carbamoylaspartic dehydrase, rxn27794; EC 3.5.2.3; dG'0 -1.1 +/- 0.5 kcal/mol (openTECR); KEGG R01993; MetaCyc DIHYDROOROT-RXN; BiGG DHORTS, DHORTSn, URA4; Rhea 24296, 24297, 24298, 24299; also called (S)-Dihydroorotate amidohydrolase; (S)-dihydroorotate amidohydrolase; DHOase; Dihydroorotase; obsolete duplicate of rxn01465, rxn30655, rxn35449
H2O + S-Dihydroorotate <=> H+ + N-Carbamoyl-L-aspartate
  DIHYDROOROT-RXN, rxn30655; EC 3.5.2.3; dG'0 -1.1 +/- 0.5 kcal/mol (openTECR); KEGG R01993; MetaCyc DIHYDROOROT-RXN; BiGG DHORTS, DHORTSn, URA4; Rhea 24296, 24297, 24298, 24299; also called (S)-Dihydroorotate amidohydrolase; (S)-dihydroorotate amidohydrolase; Carbamoylaspartic dehydrase; DHOase; obsolete duplicate of rxn01465, rxn27794, rxn35449
H+ + N-Carbamoyl-L-aspartate <=> H2O + S-Dihydroorotate
  dihydroorotase, rxn35449; EC 3.5.2.3; dG'0 1.1 +/- 0.5 kcal/mol (openTECR); KEGG R01993; MetaCyc DIHYDROOROT-RXN; BiGG DHORTS, DHORTSn, URA4; Rhea 24296, 24297, 24298, 24299; also called (S)-Dihydroorotate amidohydrolase; (S)-dihydroorotate amidohydrolase; Carbamoylaspartic dehydrase; DHOase; obsolete duplicate of rxn01465, rxn27794, rxn30655
H2O + L-5-Carboxymethylhydantoin <=> H+ + N-Carbamoyl-L-aspartate
  L-5-Carboxymethylhydantoin amidohydrolase, rxn01638; EC 3.5.2.4; dG'0 0.4 +/- 0.0 kcal/mol (openTECR); KEGG R02284; MetaCyc CARBOXYMETHYLHYDANTOINASE-RXN; Rhea 12028, 12029, 12030, 12031; also called carboxymethylhydantoinase; hydantoin hydrolase
H2O + Allantoin => H+ + Allantoate
  Allantoin amidohydrolase, rxn01748; EC 3.5.2.5; KEGG R02424; BiGG ALLTN, ALLTNr, DAL1; Rhea 30819, 30820, 30821, 30822; also called (S)(+)-allantoin amidohydrolase; ALLANTOINASE-RXN; allantoinase; allantoinase, reversible reaction
H2O + (R)-Allantoin <=> H+ + Allantoate
  Allantoin amidohydrolase, rxn15333; EC 3.5.2.5; KEGG R02424
H2O + (S)(+)-Allantoin <=> H+ + Allantoate
  (S)(+)-Allantoin amidohydrolase, rxn15334; EC 3.5.2.5; KEGG R02425; MetaCyc ALLANTOINASE-RXN; Rhea 17029, 17030, 17031, 17032; also called (S)-allantoin amidohydrolase; allantoinase
H2O + (S)(+)-Allantoin <=> H+ + Allantoate
  allantoinase, rxn19140; EC 3.5.2.5; KEGG R02425; MetaCyc ALLANTOINASE-RXN; Rhea 17029, 17030, 17031, 17032; also called (S)(+)-Allantoin amidohydrolase; (S)-allantoin amidohydrolase; obsolete duplicate of rxn15334, rxn19141
H2O + (S)(+)-Allantoin <=> H+ + Allantoate
  allantoinase, rxn19141; EC 3.5.2.5; KEGG R02425; MetaCyc ALLANTOINASE-RXN; Rhea 17029, 17030, 17031, 17032; also called (S)(+)-Allantoin amidohydrolase; (S)-allantoin amidohydrolase; obsolete duplicate of rxn15334, rxn19140
H2O + Allantoin => H+ + Allantoate
  ALLANTOINASE-RXN, rxn30607; EC 3.5.2.5; KEGG R02424; BiGG ALLTN, ALLTNr, DAL1; Rhea 30819, 30820, 30821, 30822; also called (S)(+)-allantoin amidohydrolase; Allantoin amidohydrolase; allantoinase; allantoinase, reversible reaction; obsolete duplicate of rxn01748, rxn35435
H2O + Allantoin => H+ + Allantoate
  (S)(+)-allantoin amidohydrolase, rxn35435; EC 3.5.2.5; KEGG R02424; BiGG ALLTN, ALLTNr, DAL1; Rhea 30819, 30820, 30821, 30822; also called ALLANTOINASE-RXN; Allantoin amidohydrolase; allantoinase; allantoinase, reversible reaction; obsolete duplicate of rxn01748, rxn30607
H2O + beta-Lactam <=> Substituted beta-amino acid
  beta-Lactamhydrolase, rxn06469; EC 3.5.2.6; KEGG R03743; not balanced as written (CPDFORMERROR)
H2O + Penam <=> H+ + Penicilloic acid
  Penicillin hydrolase, rxn07099; EC 3.5.2.6; KEGG R06363; BiGG BLACT; not balanced as written (MI:C:-1/H:1/O:-1|CI:1)
H+ + Benzylpenicilloic acid => H2O + Penicillin G
  R04318, rxn11599; EC 3.5.2.6; KEGG R04318
H2O + Beta-Lactams <=> CPD-8550
  penicillinase, rxn19231; EC 3.5.2.6; MetaCyc BETA-LACTAMASE-RXN; Rhea 20401, 20402, 20403, 20404; also called ampicillinase; beta-lactam hydrolase; beta-lactamase; beta-lactamase A, B, C
H2O + Beta-Lactams <=> CPD-8550
  penicillinase, rxn19232; EC 3.5.2.6; MetaCyc BETA-LACTAMASE-RXN; Rhea 20401, 20402, 20403, 20404; also called ampicillinase; beta-lactam hydrolase; beta-lactamase; beta-lactamase A, B, C; obsolete duplicate of rxn19231
H2O + 4-Imidazolone-5-propanoate => N-Formimino-L-glutamate
  4-imidazolone-5-propanoate amidohydrolase, rxn01642; EC 3.5.2.7; KEGG R02288; MetaCyc IMIDAZOLONEPROPIONASE-RXN; BiGG IZPN; also called 3-(5-oxo-4,5-dihydro-3H-imidazol-4-yl)propanoate amidohydrolase; 4(5)-imidazolone-5(4)-propionic acid hydrolase; imidazolone propionic acid hydrolase; imidazolonepropionase
2 H2O + ATP + 5-Oxoproline <=> ADP + Phosphate + L-Glutamate + H+
  5-oxo-L-proline amidohydrolase (ATP-hydrolysing), rxn00186; EC 3.5.2.9; KEGG R00251; MetaCyc 5-OXOPROLINASE-ATP-HYDROLYSING-RXN; BiGG OPAH; Rhea 10348, 10349, 10350, 10351; also called 5-OXOPROLINASE-(ATP-HYDROLYSING)-RXN; 5-Oxoproline amidohydrolase (ATP-hydrolysing); 5-oxo-L-prolinase; 5-oxoprolinase
2 H2O + ATP + 5-Oxoproline <=> ADP + Phosphate + L-Glutamate + H+
  5-OXOPROLINASE-(ATP-HYDROLYSING)-RXN, rxn30590; EC 3.5.2.9; KEGG R00251; MetaCyc 5-OXOPROLINASE-ATP-HYDROLYSING-RXN; BiGG OPAH; Rhea 10348, 10349, 10350, 10351; also called 5-Oxoproline amidohydrolase (ATP-hydrolysing); 5-oxo-L-prolinase; 5-oxo-L-proline amidohydrolase (ATP-hydrolysing); 5-oxoprolinase; obsolete duplicate of rxn00186
H2O + Creatinine <=> Creatine
  Creatinine amidohydrolase, rxn01374; EC 3.5.2.10; KEGG R01884; MetaCyc CREATININASE-RXN; Rhea 14533, 14534, 14535, 14536; also called creatininase; creatinine hydrolase
L-Lysine => H2O + L-Lysine 1,6-lactam
  L-Lysine-1,6-lactam lactamhydrolase, rxn00323; EC 3.5.2.11; KEGG R00463; MetaCyc L-LYSINE-LACTAMASE-RXN; Rhea 21388, 21389, 21390, 21391; also called L-alpha-aminocaprolactam hydrolase; L-lysinamidase; L-lysine-lactamase
H2O + 1,8-Diazacyclotetradecane-2,9-dione <=> N-(6-Aminohexanoyl)-6-aminohexanoate
  1,8-Diazacyclotetradecane-2,9-dione lactamhydrolase, rxn02468; EC 3.5.2.12; KEGG R03448; MetaCyc 3.5.2.12-RXN; Rhea 16225, 16226, 16227, 16228; also called 6-aminohexanoate-cyclic-dimer hydrolase
H2O + Diketopiperazine <=> Glycylglycine
  2,5-Dioxopiperazine amidohydrolase, rxn02700; EC 3.5.2.13; KEGG R03810; MetaCyc 25-DIOXOPIPERAZINE-HYDROLASE-RXN; Rhea 21808, 21809, 21810, 21811; also called 2,5-dioxopiperazine hydrolase; cyclo(Gly-Gly) hydrolase; cyclo(glycylglycine) hydrolase
2 H2O + ATP + N-Methylhydantoin => ADP + Phosphate + 2 H+ + N-Carbamoylsarcosine
  N-Methylimidazolidine-2,4-dione amidohydrolase (ATP-hydrolysing), rxn02281; EC 3.5.2.14; KEGG R03187; MetaCyc 3.5.2.14-RXN; Rhea 11720, 11721, 11722, 11723; also called N-methylhydantoin amidohydrolase; N-methylhydantoin hydrolase; N-methylhydantoinase; N-methylhydantoinase (ATP-hydrolysing)
2 H2O + Cyanuric acid => H+ + H2CO3 + Biuret
  Cyanuric acid amidohydrolase, rxn03847; EC 3.5.2.15; KEGG R05561
H2O + Cyanuric acid => CO2 + Biuret
  cyanuric acid amidohydrolase, rxn05057; EC 3.5.2.15; KEGG R07305; MetaCyc R468-RXN; Rhea 14641, 14642, 14643, 14644; also called AtzD
H+ + Maleamate => H2O + Maleimide
  cyclic-imide amidohydrolase (decyclicizing), rxn04032; EC 3.5.2.16; KEGG R05781; MetaCyc 3.5.2.16-RXN; Rhea 24476, 24477, 24478, 24479; also called cyclic imide hydrolase; cyclic-imide amidohydrolase (decyclicizing) [misprint]; cyclic-imide amidohydrolase (decyclizing); imidase
H2O + 5-Hydroxyisourate => H+ + 5-Hydroxy-2-oxo-4-ureido-2,5-dihydro-1H-imidazole-5-carboxylate
  5-hydroxyisourate amidohydrolase, rxn04453; EC 3.5.2.17; KEGG R06601; MetaCyc 3.5.2.17-RXN; Rhea 23736, 23737, 23738, 23739; also called 5-hydroxyisourate hydrolase; HIUHase; Hydroxyisourate hydrolase; hydroxyisourate hydrolase
H2O + 5-Hydroxyisourate => H+ + 5-Hydroxy-2-oxo-4-ureido-2,5-dihydro-1H-imidazole-5-carboxylate
  HIUHase, rxn18179; EC 3.5.2.17; KEGG R06601; MetaCyc 3.5.2.17-RXN; Rhea 23736, 23737, 23738, 23739; also called 5-Hydroxyisourate amidohydrolase; 5-hydroxyisourate amidohydrolase; 5-hydroxyisourate hydrolase; Hydroxyisourate hydrolase; obsolete duplicate of rxn04453, rxn31747, rxn35444
H2O + 5-Hydroxyisourate => H+ + 5-Hydroxy-2-oxo-4-ureido-2,5-dihydro-1H-imidazole-5-carboxylate
  Hydroxyisourate hydrolase, rxn31747; EC 3.5.2.17; KEGG R06601; MetaCyc 3.5.2.17-RXN; Rhea 23736, 23737, 23738, 23739; also called 5-Hydroxyisourate amidohydrolase; 5-hydroxyisourate amidohydrolase; 5-hydroxyisourate hydrolase; HIUHase; obsolete duplicate of rxn04453, rxn18179, rxn35444
H2O + 5-Hydroxyisourate => H+ + 5-Hydroxy-2-oxo-4-ureido-2,5-dihydro-1H-imidazole-5-carboxylate
  hydroxyisourate hydrolase, rxn35444; EC 3.5.2.17; KEGG R06601; MetaCyc 3.5.2.17-RXN; Rhea 23736, 23737, 23738, 23739; also called 5-Hydroxyisourate amidohydrolase; 5-hydroxyisourate amidohydrolase; 5-hydroxyisourate hydrolase; HIUHase; obsolete duplicate of rxn04453, rxn18179, rxn31747
NH3 + 2-Formylglutarate => 2 H2O + 1,4,5,6-Tetrahydro-6-oxonicotinate
  6-oxo-1,4,5,6-tetrahydronicotinate amidohydrolase, rxn07774; EC 3.5.2.18; KEGG R07984; MetaCyc 3.5.2.18-RXN; Rhea 17209, 17210, 17211, 17212; also called enamidase
streptothricin F acid => H2O + Streptothricin F
  streptothricin-F hydrolase, rxn16500; EC 3.5.2.19; KEGG R09657; MetaCyc RXN-11751; Rhea 28138, 28139, 28140, 28141; also called streptothricin hydrolase; sttH (gene name)
H+ + alpha-aminophenyl glyoxylate => H2O + Isatin
  RXN-3944.c, rxn23882; EC 3.5.2.20; MetaCyc RXN-3944; Rhea 43232, 43233, 43234, 43235